RHEA:10340: vetispiradiene synthase

Enzyme classification: EC 4.2.3.21, vetispiradiene synthase
Equation: (2E,6E)-farnesyl diphosphate = (-)-vetispiradiene + diphosphate
Left side:
- (2E,6E)-farnesyl diphosphate [2-trans,6-trans-farnesyl diphosphate(3−)]: CHEBI:175763; formula C15H25O7P2, charge -3; SMILES CC(C)=CCC/C(C)=C/CC/C(C)=C/COP(=O)([O-])OP(=O)([O-])[O-]
Right side:
- (-)-vetispiradiene [premnaspirodiene]: CHEBI:46971; formula C15H24, charge 0; SMILES C=C(C)[C@@H]1CC[C@@]2(C1)C(C)=CCC[C@H]2C
- diphosphate [diphosphate(3−)]: CHEBI:33019; formula HO7P2, charge -3; SMILES O=P([O-])([O-])OP(=O)([O-])O
Reaction SMILES (left to right): CC(C)=CCC/C(C)=C/CC/C(C)=C/COP(=O)([O-])OP(=O)([O-])[O-]>>C=C(C)[C@@H]1CC[C@@]2(C1)C(C)=CCC[C@H]2C.O=P([O-])([O-])OP(=O)([O-])O
Status: approved, chemically balanced.
Gene Ontology function: GO:0034003 vetispiradiene synthase activity
Cross-references: MetaCyc RXN-4823; KEGG R06523

Enzymes curated in Swiss-Prot (4 proteins, 2 organisms):
- Hyoscyamus muticus (Egyptian henbane): Vetispiradiene synthase 1 (Q39978; experimental; PMID:7706281); Vetispiradiene synthase 2 (Q39979; experimental; PMID:7706281); Vetispiradiene synthase 3 (Q39980; experimental; PMID:7706281)
- Solanum tuberosum (Potato): PVS1, Vetispiradiene synthase 1 (Q9XJ32; experimental; PMID:10588069)

Literature: PMID:11745124, PMID:9204881, PMID:9295271, PMID:10588069, PMID:7706281
